EC 1.3.8.1: short-chain acyl-CoA dehydrogenase (BRENDA) (part 3 of 5)
Reaction: a short-chain acyl-CoA + electron-transfer flavoprotein = a short-chain trans-2,3-dehydroacyl-CoA + reduced electron-transfer flavoprotein

kcat/KM:
- 18500 mM-1 s-1 for reduced ferredoxin (pH 7.5, 37°C); Clostridioides difficile [Aboulnaga 2013]
- 250 mM-1 s-1 for NADH (pH 7.5, 37°C); Clostridioides difficile [Aboulnaga 2013]
- 2800 mM-1 s-1 for butanoyl-CoA (pH 7.5, 37°C); Clostridioides difficile [Aboulnaga 2013]
- 2800 mM-1 s-1 for butyryl-CoA (pH 7.5, temperature not specified in the publication); Clostridioides difficile [Aboulnaga 2013]
- 7600 mM-1 s-1 for crotonyl-CoA (pH 7.5, 37°C); Clostridioides difficile [Aboulnaga 2013]
- 7600 mM-1 s-1 for crotonyl-CoA (pH 7.5, temperature not specified in the publication); Clostridioides difficile [Aboulnaga 2013]

Specific activity:
- 0.017 micromol/min/unit of citrate synthase, riboflavin deficient rats, activity in liver mitochondria; Rattus norvegicus [Veitch 1988]
- 0.1-0.4 mM/min/micromol of FAD, enzyme activity in crude extracts and activity of purified cloned enzyme; Megasphaera elsdenii [Becker 1993]
- 0.157 micromol/min/unit of citrate synthase, activity in liver mitochondria; Rattus norvegicus [Veitch 1988]
- 0.2 mmol/min/micromol enzyme bound flavin; Megasphaera elsdenii [Engel 1971a]
- 0.2-0.3 mmol/min/micromol enzyme; Megasphaera elsdenii [Fink 1986]
- 0.250 micromol/min/unit of citrate synthase, clofibrate-fed rats, activity in liver mitochondria; Rattus norvegicus [Veitch 1988]
- DELTA D600 = 12.2/min/mg protein; Bos taurus [Green 1954]
- 0.003 µmol/min/mg (enzyme activity in cell extracts); Dasytricha ruminantium [Yarlett 1985]
- 0.01 µmol/min/mg (enzyme activity in mitochondria of riboflavin-deficient rats); Rattus norvegicus [Ross 1987]
- 0.013 µmol/min/mg (enzyme activity in mitochondria of riboflavin-deficient rats); Rattus norvegicus [Veitch 1989]
- 0.02 µmol/min/mg (enzyme activity in mitochondria of riboflavin-deficient rats after 24 h starvation); Rattus norvegicus [Ross 1987]
- 0.025-0.034 µmol/min/mg (enzyme activity in membrane fraction); Syntrophomonas wolfei [Wallrabenstein 1994]
- 0.0329 µmol/min/mg (wild type enzyme); Mus musculus [Beattie 2008]
- 0.038 µmol/min/mg (enzyme activity in mitochondria); Rattus norvegicus [Veitch 1989]
- 0.04 µmol/min/mg (enzyme activity in mitochondria of riboflavin-deficient rats after 48 h starvation); Rattus norvegicus [Ross 1987]
- 0.06 µmol/min/mg (enzyme activity in crude extracts of cells grown on lactate); Clostridium acetobutylicum [Diez-Gonzalez 1997]
- 0.12-0.13 µmol/min/mg (enzyme activity in soluble fraction); Syntrophomonas wolfei [Wallrabenstein 1994]
- 0.127 µmol/min/mg (enzyme activity in mitochondria); Rattus norvegicus [Ross 1987]
- 0.13 µmol/min/mg (with hexanoyl-CoA as substrate); Pseudomonas putida [McMahon 2005]
- 0.19 µmol/min/mg (enzyme activity in crude extracts); Syntrophomonas wolfei [Wallrabenstein 1994]
- 0.3 µmol/min/mg (E368G/G247E double mutant enzyme, electron transfer protein as electron acceptor); Rattus norvegicus [Battaile 1996]
- 0.47 µmol/min/mg (with 0.21 mM butyryl-CoA as substrate at pH 8.0); Pseudomonas putida [McMahon 2005]
- 0.48 µmol/min/mg (partially purified enzyme mixture, substrate butyryl-CoA); Oryctolagus cuniculus [Kean 1976]
- 0.76 µmol/min/mg (activity in extracts of crotonate grown cells); Eubacterium oxidoreducens [Krumholz 1987]
- 0.77 µmol/min/mg; Bos taurus [Green 1954]
- 0.86 µmol/min/mg (with valeryl-CoA as substrate); Pseudomonas putida [McMahon 2005]
- 0.871 µmol/min/mg (activity in extracts of gallate-formate grown cells); Eubacterium oxidoreducens [Krumholz 1987]
- 1.2 µmol/min/mg (enzyme activity in crude extracts); Clostridium acetobutylicum [Boynton 1996]
- 1.42 µmol/min/mg; Bos taurus [Dommes 1984]
- 1.9 µmol/min/mg (E368D mutant enzyme, electron transfer protein as electron acceptor); Rattus norvegicus [Battaile 1996]
- 10.6 µmol/min/mg; Rattus norvegicus [Ikeda 1985c]
- 17.9 µmol/min/mg; Bos taurus [Dommes 1984]
- 170 µmol/min/mg (22°C, pH 6.4); Clostridium kluyveri [Sedlmeier 1985]
- 3.3 µmol/min/mg (enzyme activity in crude extracts of cells harboring a plasmid with cloned gene); Clostridium acetobutylicum [Boynton 1996]
- 3.8 µmol/min/mg (wild-type enzyme, electron transfer protein as electron acceptor); Rattus norvegicus [Battaile 1996]
- 5.55 µmol/min/mg; Rattus norvegicus [Furuta 1981]
- 5.9 µmol/min/mg; Homo sapiens [Nguyen 2002]
- 7.4 µmol/min/mg; Homo sapiens [Finocchiaro 1987]
- 9.5 µmol/min/mg; Rattus norvegicus [Ikeda 1985a]

Function:
- SCAD misfolding leads to production of reactive oxygen species, which in turn leads to fission and a grain-like structure of the mitochondrial reticulum, indicating a toxic response elicited by misfolded R83C SCAD proteins, detailed overview; Homo sapiens [Schmidt 2010]
- modeling of structures of the EtfAf-ferredoxin and EtfAf-BcdAf enzyme complexes; Acidaminococcus fermentans [Chowdhury 2014]
- patients with short-chain acyl-CoA dehydrogenase deficiency, a rare disorder of fatty acid oxidation, may show an increased risk of thyroid and other autoimmune diseases. The pathologic phenotype can include pernicious anaemia, vitiligo, autoimmune thyroiditis and lichen scleroatrophicus, overview; Homo sapiens [Stagi 2010]
- short-chain acyl-CoA dehydrogenase deficiency, SCADD, is an autosomal recessive inborn error of mitochondrial fatty acid oxidation due to mutations in the SCAD protein. SCADD is biochemically characterized by increased C4-carnitine in plasma and ethylmalonic acid in urine, phenotype, overview; Homo sapiens [van Maldegem 2010]
- short-chain acyl-CoA dehydrogenase-deficient mice, SCAD-/- mice, have increased brown adipose tissue mass as well as modest cardiac hypertrophy. Uncoupling protein-1 is reduced by 70% in brown adipose tissue, not due to a change in mitochondrial number, nor to decreased signal transduction through protein kinase A, which is known to be a major regulator of uncoupling protein-1 expression, phenotype, overview. Reduced brown adipose tissue function is not the major factor causing cold sensitivity in acyl-CoA dehydrogenase knockout strains, but other mechanisms such as shivering capacity, cardiac function, and reduced hepatic glycogen stores are involved; Mus musculus [Skilling 2010]
- malfunction (expression of the R107C mutant variant SCAD protein gives rise to inactive misfolded protein species, eliciting a mild toxic response manifested though a decreased proliferation rate and oxidative stress, as shown by an increased demand for the mitochondrial antioxidant SOD2, occurance of increased markers of apoptotic activity in the mutant protein expressing cells. Development of a cell model system, stably expressing either the SCAD wild-type protein or the misfolding SCAD variant protein, R107C, genotype C319T. The model system is used for investigation of SCAD with respect to expression, degree of misfolding, and enzymatic SCAD activity, overview); Homo sapiens [Schmidt 2011]
- malfunction (patients with mutated beta-oxidation enzyme short-chain 3-hydroxyacyl-CoA dehydrogenase show hyperinsulinemia associated with non-ketotic hypoglycemia, analysis of the mechanism underlying HADHSC-mediated regulation of insulin secretion, overview. Enhanced glucose-stimulated insulin secretion induced by HADHSC knockdown is independent of changes in cytosolic Ca2+ and also occurs in the presence of fatty acids. The pan transaminase inhibitor amino-oxyacetate reverses HADHSC knockdown-mediated increases in glucose-stimulated insulin secretion. Oxidation of palmitate and octanoate is not reduced in HADHSC knockdown cells. L-3-Hydroxybutyryl-carnitine and L-3-hydroxyglutarate, which accumulate in blood and urine, respectively, of HADHSC-deficient patients, do not change insulin secretion. Transamination reaction(s) and the formation of short-chain acylcarnitines and CoAs may be implicated in the mechanism whereby HADHSC deficiency results in enhanced insulin secretion and hyperinsulinemia); Homo sapiens [Pepin 2010]
- malfunction SCAD deficiency causes a defect in the beta-oxidation of short-chain fatty acids of four to eight carbons in length. The majority of individuals with short-chain acyl-CoA dehydrogenase deficiency have normal growth and development. Two variants in the ACADS gene, 625G-A and 511C-T, are commonly found in the general population, that are associated with ethylmalonic aciduria and some decreased enzyme activity; Homo sapiens [Pena 2012]
- metabolism (SCAD functions in mitochondria and is involved in the beta-oxidation of fatty acyl-CoA compounds in chains of 4-6 carbons.The mitochondrial pathway of fatty acid beta-oxidation is an alternative source of energy, especially during stress or fasting); Homo sapiens [Stagi 2010]
- metabolism (butyryl-CoA dehydrogenase from Clostridium difficile belongs to the subfamily of bifurcating enzymes capable of coupling the exergonic reduction of crotonyl-CoA by NADH with the endergonic reduction of ferredoxin by NADH); Clostridioides difficile [Aboulnaga 2013]
- metabolism (mutations in the gene encodine acyl-CoA dehydrogenase, ACAD, cause alterations in SCAD activity, overview); Homo sapiens [Shirao 2010]
- metabolism (the genes necessary for butyrate formation from the genome of Clostridium difficile are expressed in Escherichia coli. The individual genes are assembled in a single plasmid vector into an artificial operon , which allows functional coexpression of the required genes and confers butyrate-forming capability to the host); Clostridioides difficile [Aboulnaga 2013]
- physiological function (Clostridium homopropionicum using the acryloyl-CoA pathway with low growth yield obtains its specific competitive advantage compared to Propionibacterium freudenreichii not through higher substrate affinity or metabolic shift toward enhanced acetate-plus-hydrogen formation but through faster specific substrate turnover); Clostridium homopropionicum [Seeliger 2002]
- physiological function (SCAD catalyzes the dehydrogenation of butyryl-CoA during the first step of the short-chain fatty acid beta-oxidation spiral); Homo sapiens [van Maldegem 2010]
- physiological function (SCAD is a mitochondrial enzyme involved in the beta-oxidation of fatty acids and mediates the metabolic transition from acyl-CoA with four or six carbon chains to 2-enoyl-CoA in the first step of the beta-oxidation spiral. Genetic defect of SCAD cause clinical symptoms such as progressive psychomotor retardation, muscle hypotonia, and myopathy); Homo sapiens [Shirao 2010]
- physiological function (the bifurcating electron transferring flavoprotein (EtfAf) and butyryl-CoA dehydrogenase (BcdAf) of Acidaminococcus fermentans couples the exergonic reduction of crotonyl-CoA to butyryl-CoA to the endergonic reduction of ferredoxin both with NADH. NADH reduces beta-FAD of Etf, which bifurcates one electron reduces the Dh-FAD (dehydrogenase FAD) of butyryl-CoA dehydrogenase, and the other goes to ferredoxin characterized by a low redox potential. Repetition of this process leads to a second reduced ferredoxin and butyryl-CoA upon hydride transfer from FADH- of butyryl-CoA dehydrogenase to crotonyl-CoA); Acidaminococcus fermentans [Chowdhury 2014]

Localisation:
- localized on GLUT4-containing vesicles via association with insulin-regulated aminopeptidase; Mus musculus [Katagiri 2002]
- cytoplasm; Clostridium homopropionicum, Anaerotignum neopropionicum [Seeliger 2002]
- cytosol; Syntrophomonas wolfei [Wallrabenstein 1994]
- membrane (enzyme activity is at least partially membrane-associated); Syntrophomonas wolfei [Wallrabenstein 1994]
- mitochondrion; Rattus norvegicus, Bos taurus, Sus scrofa, Homo sapiens, Aspergillus nidulans, Mus musculus [Ikeda 1983, Ikeda 1990, Ikeda 1985c, Davidson 1982, Kean 1976, Beinert 1963, Ross 1987, Holm 2003, Maggio-Hall 2008, Beattie 2008, Kragh 2007, Tein 2008, Jethva 2008, Shirao 2010, van Maldegem 2010, Schmidt 2010, Schmidt 2011]
- mitochondrion (subunits of the SCAD enzyme are synthesised in the cytosol as precursor proteins that are then imported into the mitochondrial matrix); Homo sapiens [Stagi 2010]

Source tissue:
- SCAD activity levels in different tissues vary greatly, immunohistochemic analysis, overview; Homo sapiens [Shirao 2010]
- astrocyte; Homo sapiens [Schmidt 2010, Schmidt 2011]
- brain (wild type enzyme expression at protein level is only detected in brain); Homo sapiens [Kragh 2007]
- brown adipose tissue; Mus musculus [Skilling 2010]
- fibroblast; Homo sapiens [Pedersen 2008, Tein 2008, Shirao 2010]
- gluteal muscle (northern blot); Rattus norvegicus [Matsubara 1989]
- heart; Rattus norvegicus, Bos taurus [Matsubara 1989, Davidson 1982]
- HEK-293 cell; Homo sapiens [Shirao 2010]
- hepatocyte; Rattus norvegicus [Martens 2007]
- INS-1 823/13 cell; Homo sapiens [Pepin 2010]
- INS-1 832/13 cell; Rattus norvegicus [Martens 2007]
- kidney; Sus scrofa [Mahler 1954]
- kidney (northern blot); Rattus norvegicus [Matsubara 1989]
- liver; Rattus norvegicus, Homo sapiens, Bos taurus, Sus scrofa, Mus musculus [Suzuki 1989, Matsubara 1989, Finocchiaro 1987, Ikeda 1983, Ikeda 1990, Shaw 1987, Ikeda 1987, Shaw 1985, Okamura-Ikeda 1985, Ikeda 1985b, Ikeda 1985c, Dommes 1984, Shaw 1984, Furuta 1981, Davidson 1982, Kean 1976, Beinert 1963, Ross 1987, Beattie 2008, Kragh 2007]
- lymphocyte; Homo sapiens [Shirao 2010]
- muscle; Homo sapiens [Pedersen 2008, Kragh 2007, Shirao 2010]
- mycelium; Aspergillus nidulans [Maggio-Hall 2008]
- pancreatic beta cell (low expression of ACADS during high expression of L-3-hydroxyacyl-CoA dehydrogenase short chain); Rattus norvegicus [Martens 2007]
- SVGp12 cell (an astrocyte cell line); Homo sapiens [Schmidt 2010]

Post-translational modification:
- proteolytic modification (enzyme is most probably synthesized as 41000 Da precursor that is transported into the mitochondrion coupled with proteolytic removal of a 4500 Da peptide extension); Rattus norvegicus [Ozasa 1984]
- proteolytic modification (subunits of the SCAD enzyme are synthesised in the cytosol as precursor proteins that are then imported into the mitochondrial matrix); Homo sapiens [Stagi 2010]

Variants:
- coupled gene mutations G625A and C511T impair C4-C6 fatty acid metabolism and variably causes neonatal/infantile hypotonia with developmental delays; Homo sapiens [Giurgiutiu 2008]
- disruption of the scdA gene results in 7.5fold reduction in butyryl-CoA dehydrogenase activity; Aspergillus nidulans [Maggio-Hall 2008]
- knockdown of HADHSC expression by RNA interference in INS832/13 beta-cells using short hairpin RNA and short interference RNA; Homo sapiens [Pepin 2010]
- C1147T/G625A naturally occuring mutation, genotype, mutant shows increased acylglycines and organic acid levels in the urine; Homo sapiens [Pena 2012]
- C319G/G625A naturally occuring mutation, genotype, mutant shows increased acylglycines and organic acid levels in the urine and upper reaspiratory infections; Homo sapiens [Pena 2012]
- C319T naturally occuring mutation, genotype, mutant shows increased acylglycines and organic acid levels in the urine; Homo sapiens [Pena 2012]
- C319T/G1095T naturally occuring mutation, genotype, mutant shows increased acylglycines and organic acid levels in the urine; Homo sapiens [Pena 2012]
- C488A/C988T naturally occuring mutation, genotype, mutant shows increased acylglycines and organic acid levels in the urine and reactive airway disease; Homo sapiens [Pena 2012]
- C527A/T1164/G1165del/G625A naturally occuring mutation, genotype, mutant shows increased acylglycines and organic acid levels in the urine; Homo sapiens [Pena 2012]
- C867A naturally occuring homozygote mutation, genotype, mutant shows increased isobutyrylcarnitine levels in the urine; Homo sapiens [Pena 2012]
- E344G (site-directed mutagenesis, the SCAD mutant shows reduced activity compared to the wild-typ enzyme, but does not influence the wild-type SCAD activity when co-transfected in HEK-293 cells); Homo sapiens [Shirao 2010]
- E367Q (mutant enzyme shows less than 0.03% of the activity seen in normal cloned enzyme, E367 is responsible for catalytic activity); Megasphaera elsdenii [Becker 1993]
- E368D (mutant exhibits enzyme activity); Rattus norvegicus [Battaile 1996]
- E368G (inactive enzyme, E368 is responsible for catalytic activity); Rattus norvegicus [Battaile 1996]
- E368G (is unable to form a charge-transfer complex with substrate/product, does not efficiently compete with the wild-type enzyme for the physiological electron acceptor); Homo sapiens [Goetzman 2006]
- E368G/G247E (mutant exhibits enzyme activity); Rattus norvegicus [Battaile 1996]
- E368L (inactive enzyme, E368 is responsible for catalytic activity); Rattus norvegicus [Battaile 1996]
- E368Q (inactivates the reductive and oxidative pathways); Homo sapiens [Saenger 2005b]
- E368Q (inactive enzyme, E368 is responsible for catalytic activity); Rattus norvegicus [Battaile 1996]
- E368R (inactive enzyme, E368 is responsible for catalytic activity); Rattus norvegicus [Battaile 1996]
- G108D (site-directed mutagenesis, the SCAD mutant shows reduced activity compared to the wild-typ enzyme, but does not influence the wild-type SCAD activity when co-transfected in HEK-293 cells); Homo sapiens [Shirao 2010]
- G1095T/G625A naturally occuring mutation, genotype, mutant shows increased acylglycines and organic acid levels in the urine; Homo sapiens [Pena 2012]
- G1153T/G625A naturally occuring mutation, genotype, mutant shows increased acylglycines and organic acid levels in the urine; Homo sapiens [Pena 2012]
- G185S (58% of wild-type activity at 41°C after expression in COS-7 cells, mutation may confer susceptibility to accumulation of ethylmalonic acid in affected individuals); Homo sapiens [Holm 2003]
- G185S (625G>A polymorphism); Homo sapiens [Jethva 2008]
- G185S (80% of wild-type kcat with butanoyl-CoA); Homo sapiens [Nguyen 2002]
- G185S (impairments of both its kinetic and electron transfer properties); Homo sapiens [Saenger 2005a]
- G185S (the mutant is not detected at protein level but shows high mRNA levels); Homo sapiens [Kragh 2007]
- G209S (mutant shows a temperature-dependent production of SCAD tetramers with reduced amounts compared to the wild type enzyme); Homo sapiens [Pedersen 2008]
- G268A/1C147T/G625A naturally occuring mutation, genotype, mutant shows increased acylglycines and organic acid levels in the urine; Homo sapiens [Pena 2012]
- G268A/C1147T/G625A naturally occuring mutation, genotype, mutant shows increased acylglycines and organic acid levels in the urine; Homo sapiens [Pena 2012]
- G320A/G417C naturally occuring mutation, genotype, mutant shows highly increased acylglycines and organic acid levels in the urine and eczema; Homo sapiens [Pena 2012]
- G625A naturally occuring mutation, genotype, mutant shows increased acylglycines and organic acid levels in the urine; Homo sapiens [Pena 2012]
- G682/A683del/C988T naturally occuring mutation, genotype, mutant shows increased acylglycines and organic acid levels in the urine; Homo sapiens [Pena 2012]
- P55L (site-directed mutagenesis, the SCAD mutant shows reduced activity compared to the wild-typ enzyme, but does not influence the wild-type SCAD activity when co-transfected in HEK-293 cells); Homo sapiens [Shirao 2010]
- R107C (naturally occuring mutation, development of a cell model system, stably expressing either the SCAD wild-type protein or the misfolding SCAD variant protein, R107C, genotype C319T. The model system is used for investigation of SCAD with respect to expression, degree of misfolding, and enzymatic SCAD activity); Homo sapiens [Schmidt 2011]
- R147W (135% of wild-type kcat with butanoyl-CoA); Homo sapiens [Nguyen 2002]
- R147W (45% and 13% of wild-type activity at 37°Cand 41°C, respectively, after expression in COS-7 cells, mutation may confer susceptibility to accumulation of ethylmalonic acid in affected individuals); Homo sapiens [Holm 2003]
- R147W (511C>T polymorphism); Homo sapiens [Jethva 2008]
- R147W (exhibits almost identical physical and redox properties to wild-type but only half of the specific activity and substrate activation shifts observed in wild-type enzyme); Homo sapiens [Saenger 2005a]
- R171W (mutant shows a temperature-dependent production of SCAD tetramers with reduced amounts compared to the wild type enzyme); Homo sapiens [Pedersen 2008]
- R83C (a naturally occuring mutation, c.319C>T, of SCAD involved in SCAD deficiency, SCADD); Homo sapiens [Schmidt 2010]
- R83C (the mutant enzyme does not form tetramers and is inactive); Homo sapiens [Tein 2008]
- R83C (unable to form tetramers, soluble mutant enzyme is not detected at steady-state); Homo sapiens [Kragh 2007]
- T455C/T443T naturally occuring mutation, genotype, mutant shows increased isobutyrylcarnitine levels in the urine, and pyelonephritisand emesis; Homo sapiens [Pena 2012]
- T529C naturally occuring mutation, genotype, mutant shows increased acylglycines and organic acid levels in the urine; Homo sapiens [Pena 2012]
- T529C/G625A naturally occuring mutation, genotype, mutant shows increased acylglycines and organic acid levels in the urine and atrial septal defect; Homo sapiens [Pena 2012]

References:
[Krumholz 1987] Krumholz, L.R.; Crawford, R.L.; Hemling, M.E.; Bryant, M.P. Metabolism of gallate and phloroglucinol in Eubacterium oxidoreducens via 3-hydroxy-5-oxohexanoate (1987), J. Bacteriol., 169, 1886-1890.
[Yarlett 1985] Yarlett, N.; Lloyd, D.; Williams, A.G. Butyrate formation from glucose by the rumen protozoon Dasytricha ruminantium (1985), Biochem. J., 228, 187-192.
[Boynton 1996] Boynton, Z.L.; Bennett, G.N.; Rudolph, F.B. Cloning, sequencing, and expression of clustered genes encoding beta-hydroxybutyryl-coenzyme A (CoA) dehydrogenase, crotonase, and butyryl-CoA dehydrogenase from Clostridium acetobutylicum ATCC 824 (1996), J. Bacteriol., 178, 3015-3024.
[Suzuki 1989] Suzuki, H.; Yamada, J.; Watanabe, T.; Suga, T. Compartmentation of dicarboxylic acid beta-oxidation in rat liver: importance of peroxisomes in the metabolism of dicarboxylic acids (1989), Biochim. Biophys. Acta, 990, 25-30.
[Matsubara 1989] Matsubara, Y.; Indo, Y.; Naito, E.; Ozasa, H.; Glassberg, R.; Vockley, J.; Ikeda, Y.; Kraus, J.; Tanaka, K. Molecular cloning and nucleotide sequence of cDNAs encoding the precursors of rat long chain acyl-coenzyme A, short chain acyl-coenzyme A, and isovaleryl-coenzyme A dehydrogenases. Sequence homology of four enzymes of the acyl-CoA dehydrogenase family (1989), J. Biol. Chem., 264, 16321-16331.
[Finocchiaro 1987] Finocchiaro, G.; Ito, M.; Tanaka, K. Purification and properties of short chain acyl-CoA, medium chain acyl-CoA, and isovaleryl-CoA dehydrogenases from human liver (1987), J. Biol. Chem., 262, 7982-7989.
[Ikeda 1983] Ikeda, Y.; Dabrowski, C.; Tanaka, K. Separation and properties of five distinct acyl-CoA dehydrogenases from rat liver mitochondria. Identification of a new 2-methyl branched chain acyl-CoA dehydrogenase (1983), J. Biol. Chem., 258, 1066-1076.
[Ikeda 1990] Ikeda, Y.; Tanaka, K. Selective inactivation of various acyl-CoA dehydrogenases by (methylenecyclopropyl)acetyl-CoA (1990), Biochim. Biophys. Acta, 1038, 216-221.
[Shaw 1987] Shaw, L.; Engel, P.C. CoA-persulphide: a possible in vivo inhibitor of mammalian short-chain acyl-CoA dehydrogenase (1987), Biochim. Biophys. Acta, 919, 171-174.
[Ikeda 1987] Ikeda, Y.; Keese, S.M.; Fenton, W.A.; Tanaka, K. Biosynthesis of four rat liver mitochondrial acyl-CoA dehydrogenases: in vitro synthesis, import into mitochondria, and processing of their precursors in a cell-free system and in cultured cells (1987), Arch. Biochem. Biophys., 252, 662-674.
[Fink 1986] Fink, C.W.; Stankovich, M.T.; Soltysik, S. Oxidation-reduction potentials of butyryl-CoA dehydrogenase (1986), Biochemistry, 25, 6637-6643.
[Ikeda 1985a] Ikeda, Y.; Okamura-Ikeda, K.; Tanaka, K. Spectroscopic analysis of the interaction of rat liver short-chain, medium-chain, and long-chain acyl coenzyme A dehydrogenases with acyl coenzyme A substrates (1985), Biochemistry, 24, 7192-7199.
[Shaw 1985] Shaw, L.; Engel, P.C. The suicide inactivation of ox liver short-chain acyl-CoA dehydrogenase by propionyl-CoA. Formation of an FAD adduct (1985), Biochem. J., 230, 723-731.
[Okamura-Ikeda 1985] Okamura-Ikeda, K.; Ikeda, Y.; Tanaka, K. An essential cysteine residue located in the vicinity of the FAD-binding site in short-chain, medium-chain, and long-chain acyl-CoA dehydrogenases from rat liver mitochondria (1985), J. Biol. Chem., 260, 1338-1345.
[Ikeda 1985b] Ikeda, Y.; Hine, D.G.; Okamura-Ikeda, K.; Tanaka, K. Mechanism of action of short-chain, medium-chain, and long-chain acyl-CoA dehydrogenases. Direct evidence for carbanion formation as an intermediate step using enzyme-catalyzed C-2 proton/deuteron exchange in the absence of C-3 exchange (1985), J. Biol. Chem., 260, 1326-1337.
[Ikeda 1985c] Ikeda, Y.; Okamura-Ikeda, K.; Tanaka, K. Purification and characterization of short-chain, medium-chain, and long-chain acyl-CoA dehydrogenases from rat liver mitochondria. Isolation of the holo- and apoenzymes and conversion of the apoenzyme to the holoenzyme (1985), J. Biol. Chem., 260, 1311-1325.
[Dommes 1984] Dommes, V.; Kunau, W.H. Purification and properties of acyl coenzyme A dehydrogenases from bovine liver. Formation of 2-trans,4-cis-decadienoyl coenzyme A (1984), J. Biol. Chem., 259, 1789-1797.
[Shaw 1984] Shaw, L.; Engel, P.C. The purification and properties of ox liver short-chain acyl-CoA dehydrogenase (1984), Biochem. J., 218, 511-520.
[Furuta 1981] Furuta, S.; Miyazawa, S.; Hashimoto, T. Purification and properties of rat liver acyl-CoA dehydrogenases and electron transfer flavoprotein (1981), J. Biochem., 90, 1739-1750.
[Davidson 1982] Davidson, B.; Schulz, H. Separation, properties, and regulation of acyl coenzyme A dehydrogenases from bovine heart and liver (1982), Arch. Biochem. Biophys., 213, 155-162.
[Kean 1976] Kean, E.A. Selective inhibition of acyl-CoA dehydrogenases by a metabolite of hypoglycin (1976), Biochim. Biophys. Acta, 422, 8-14.
[Engel 1971a] Engel, P.C.; Massey, V. The purification and properties of butyryl-coenzyme A dehydrogenase from Peptostreptococcus elsdenii (1971), Biochem. J., 125, 879-887.
[Beinert 1963] Beinert, H. Acyl Coenzyme A dehydrogenase (1963), The Enzymes, 2nd Ed (Boyer, P. D. , Lardy, H. , Myrbäck, K. , eds. ), 7, 447-466.
[Ross 1987] Ross, N.S.; Hoppel, C.L Acyl-CoA dehydrogenase activity in the riboflavin-deficient rat (1987), Biochem. J., 244, 387-391.
[Ozasa 1984] Ozasa, H.; Furuta, S.; Miyazawa, S.; Osumi, T.; Hashimoto, T.; Mori, M.; Miura, S.; Tatibana, M. Biosynthesis of enzymes of rat-liver mitochondria beta-oxidation (1984), Eur. J. Biochem., 144, 453-458.
[Veitch 1988] Veitch, K.; Draye, J.P.; van Hoof, F.; Stanley, H.; Sherratt, H.S. Effects of riboflavin deficiency and clofibrate treatment on the five acyl-CoA dehydrogenases in rat liver mitochondria (1988), Biochem. J., 254, 477-481.
[Green 1954] Green, D.E.; Mahler, H.R. Studies on the fatty acid oxidization system of animal tissues. III. Butyryl coenzyme A dehydrogenase (1954), J. Biol. Chem., 206, 1-12.
[Mahler 1954] Mahler, H.R. Studies on the fatty acid oxidization system of animal tissues. IV. The prosthetic group of butyryl coenzyme A dehydrogenase (1954), J. Biol. Chem., 206, 13-26.
[Becker 1993] Becker, D.F.; Fuchs, J.A.; Banfield, D.K.; Funk, W.D.; MacGillivray, R.T.; Stankovich, M.T. Characterization of wild-type and an active-site mutant in Escherichia coli of short-chain acyl-CoA dehydrogenase from Megasphaera elsdenii (1993), Biochemistry, 32, 10736-10742.
[Wallrabenstein 1994] Wallrabenstein, C.; Schink, B. Evidence of reversed electron transport in syntrophic butyrate or benzoate oxidation by Syntrophomonas wolfei and Syntrophus buswellii (1994), Arch. Microbiol., 162, 136-142.
[Battaile 1996] Battaile, K.P.; Mohsen, A.W.A.; Vockley, J. Functional role of the active site glutamate-368 in rat short chain Acyl-CoA dehydrogenase (1996), Biochemistry, 35, 15356-15363.
[Diez-Gonzalez 1997] Diez-Gonzalez, F.; Russell, J.B.; Hunter, J.B. NAD-independent lactate and butyryl-CoA dehydrogenases of Clostridium acetobutylicum P262 (1997), Curr. Microbiol., 34, 162-166.
[Veitch 1989] Veitch, K.; Draye, J.P.; Vamecq, J.; Causey, A.G.; Barlett, K.; Sherratt, H.S.A; Van Hoof,F. Altered acyl-CoA metabolism in riboflavin deficiency (1989), Biochim. Biophys. Acta, 1006, 335-343.
[Nguyen 2002] Nguyen, T.V.; Riggs, C.; Babovic-Vuksanovic, D.; Kim, Y.S.; Carpenter, J.F.; Burghardt, T.P.; Gregersen, N.; Vockley, J. Purification and characterization of two polymorphic variants of short chain acyl-CoA dehydrogenase reveal reduction of catalytic activity and stability of the Gly185Ser enzyme (2002), Biochemistry, 41, 11126-11133.
[Katagiri 2002] Katagiri, H.; Asano, T.; Yamada, T.; Aoyama, T.; Fukushima, Y.; Kikuchi, M.; Kodama, T.; Oka, Y. Acyl-coenzyme A dehydrogenases are localized on GLUT4-containing vesicles via association with insulin-regulated aminopeptidase in a manner dependent on its dileucine motif (2002), Mol. Endocrinol., 16, 1049-1059.
[Holm 2003] Holm, D.A.; Dagnaes-Hansen, F.; Simonsen, H.; Gregersen, N.; Bolund, L.; Jensen, T.G.; Corydon, T.J. Expression of short-chain acyl-CoA dehydrogenase (SCAD) proteins in the liver of SCAD deficient mice after hydrodynamic gene transfer (2003), Mol. Genet. Metab., 78, 250-258.
[Saenger 2005a] Saenger, A.K.; Nguyen, T.V.; Vockley, J.; Stankovich, M.T. Biochemical and electrochemical characterization of two variant human short-chain acyl-CoA dehydrogenases (2005), Biochemistry, 44, 16035-16042.
[Saenger 2005b] Saenger, A.K.; Nguyen, T.V.; Vockley, J.; Stankovich, M.T. Thermodynamic regulation of human short-chain acyl-CoA dehydrogenase by substrate and product binding (2005), Biochemistry, 44, 16043-16053.
[McMahon 2005] McMahon, B.; Gallagher, M.E.; Mayhew, S.G. The protein coded by the PP2216 gene of Pseudomonas putida KT2440 is an acyl-CoA dehydrogenase that oxidises only short-chain aliphatic substrates (2005), FEMS Microbiol. Lett., 250, 121-127.
[Goetzman 2006] Goetzman, E.S.; He, M.; Nguyen, T.V.; Vockley, J Functional analysis of acyl-CoA dehydrogenase catalytic residue mutants using surface plasmon resonance and circular dichroism (2006), Mol. Genet. Metab., 87, 233-242.
[Maggio-Hall 2008] Maggio-Hall, L.A.; Lyne, P.; Wolff, J.A.; Keller, N.P. A single acyl-CoA dehydrogenase is required for catabolism of isoleucine, valine and short-chain fatty acids in Aspergillus nidulans (2008), Fungal Genet. Biol., 45, 180-189.
[Beattie 2008] Beattie, S.G.; Goetzman, E.; Conlon, T.; Germain, S.; Walter, G.; Campbell-Thompson, M.; Matern, D.; Vockley, J.; Flotte, T.R. Biochemical correction of short-chain acyl-coenzyme A dehydrogenase deficiency after portal vein injection of rAAV8-SCAD (2008), Hum. Gene Ther., 19, 579-588.
[Pedersen 2008] Pedersen, C.B.; Kolvraa, S.; Kolvraa, A.; Stenbroen, V.; Kjeldsen, M.; Ensenauer, R.; Tein, I.; Matern, D.; Rinaldo, P.; Vianey-Saban, C.; Ribes, A.; Lehnert, W.; Christensen, E.; Corydon, T.J.; Andresen, B.S.; Vang, S.; Bolund, L.; Vockley, J.; Bross, P.; Gregersen, N. The ACADS gene variation spectrum in 114 patients with short-chain acyl-CoA dehydrogenase (SCAD) deficiency is dominated by missense variations leading to protein misfolding at the cellular level (2008), Hum. Genet., 124, 43-56.
[Martens 2007] Martens, G.A.; Vervoort, A.; Van de Casteele, M.; Stange, G.; Hellemans, K.; Van Thi, H.V.; Schuit, F.; Pipeleers, D. Specificity in beta cell expression of L-3-hydroxyacyl-CoA dehydrogenase, short chain, and potential role in down-regulating insulin release (2007), J. Biol. Chem., 282, 21134-21144.
[Giurgiutiu 2008] Giurgiutiu, D.V.; Espinoza, L.M.; Wood, T.C.; DuPont, B.R.; Holden, K.R. Persistent growth failure in Prader-Willi syndrome associated with short-chain acyl-CoA dehydrogenase gene variant (2008), J. Child Neurol., 23, 112-117.
[Kragh 2007] Kragh, P.M.; Pedersen, C.B.; Schmidt, S.P.; Winter, V.S.; Vajta, G.; Gregersen, N.; Bolund, L.; Corydon, T.J. Handling of human short-chain acyl-CoA dehydrogenase (SCAD) variant proteins in transgenic mice (2007), Mol. Genet. Metab., 91, 128-137.
[Tein 2008] Tein, I.; Elpeleg, O.; Ben-Zeev, B.; Korman, S.H.; Lossos, A.; Lev, D.; Lerman-Sagie, T.; Leshinsky-Silver, E.; Vockley, J.; Berry, G.T.; Lamhonwah, A.M.; Matern, D.; Roe, C.R.; Gregersen, N. Short-chain acyl-CoA dehydrogenase gene mutation (c.319C>T) presents with clinical heterogeneity and is candidate founder mutation in individuals of Ashkenazi Jewish origin (2008), Mol. Genet. Metab., 93, 179-189.
[Sedlmeier 1985] Sedlmeier, H.; Simon, H. Purification and some properties of an acryloyl-CoA reductase of Clostridium kluyveri (1985), Biol. Chem. Hoppe-Seyler, 366, 953-961.
[Seeliger 2002] Seeliger, S.; Janssen, P.; Schink, B. Energetics and kinetics of lactate fermentation to acetate and propionate via methylmalonyl-CoA or acrylyl-CoA (2002), FEMS Microbiol. Lett., 211, 65-70.
[Jethva 2008] Jethva, R.; Bennett, M.J.; Vockley, J. Short-chain acyl-coenzyme A dehydrogenase deficiency (2008), Mol. Genet. Metab., 95, 195-200.
[Skilling 2010] Skilling, H.; Coen, P.M.; Fairfull, L.; Ferrell, R.E.; Goodpaster, B.H.; Vockley, J.; Goetzman, E.S. Brown adipose tissue function in short-chain acyl-CoA dehydrogenase deficient mice (2010), Biochem. Biophys. Res. Commun., 400, 318-322.
[Stagi 2010] Stagi, S.; Gasperini, S.; Manoni, C.; Greco, A.; Funghini, S.; Donati, A. Autoimmune Thyroiditis, Pernicious Anaemia, Vitiligo and Scleroatrophic Lichen in a boy with short-chain acylCoA dehydrogenase deficiency (2010), Horm. Res. Paediatr., 73, 409-413.
[Shirao 2010] Shirao, K.; Okada, S.; Tajima, G.; Tsumura, M.; Hara, K.; Yasunaga, S.; Ohtsubo, M.; Hata, I.; Sakura, N.; Shigematsu, Y.; Takihara, Y.; Kobayashi, M. Molecular pathogenesis of a novel mutation, G108D, in short-chain acyl-CoA dehydrogenase identified in subjects with short-chain acyl-CoA dehydrogenase deficiency (2010), Hum. Genet., 127, 619-628.
[van Maldegem 2010] van Maldegem, B.T.; Wanders, R.J.; Wijburg, F.A. Clinical aspects of short-chain acyl-CoA dehydrogenase deficiency (2010), J. Inherit. Metab. Dis., 33, 507-511.
[Schmidt 2010] Schmidt, S.P.; Corydon, T.J.; Pedersen, C.B.; Bross, P.; Gregersen, N. Misfolding of short-chain acyl-CoA dehydrogenase leads to mitochondrial fission and oxidative stress (2010), Mol. Genet. Metab., 100, 155-162.
[Pena 2012] Pena, L.; Angle, B.; Burton, B.; Charrow, J. Follow-up of patients with short-chain acyl-CoA dehydrogenase and isobutyryl-CoA dehydrogenase deficiencies identified through newborn screening: one centers experience (2012), Genet. Med., 14, 342-347.
[Aboulnaga 2013] Aboulnaga, e.l.-.H.; Pinkenburg, O.; Schiffels, J.; El-Refai, A.; Buckel, W.; Selmer, T. Effect of an Oxygen-Tolerant Bifurcating Butyryl Coenzyme A Dehydrogenase/Electron-Transferring Flavoprotein Complex from Clostridium difficile on Butyrate Production in Escherichia coli (2013), J. Bacteriol., 195, 3704-3713.
[Pepin 2010] Pepin, E.; Guay, C.; Delghingaro-Augusto, V.; Joly, E.; Madiraju, S.R.; Prentki, M. Short-chain 3-hydroxyacyl-CoA dehydrogenase is a negative regulator of insulin secretion in response to fuel and non-fuel stimuli in INS832/13 beta-cells (2010), J. Diabetes, 2, 157-167.
[Schmidt 2011] Schmidt, S.P.; Corydon, T.J.; Pedersen, C.B.; Vang, S.; Palmfeldt, J.; Stenbroen, V.; Wanders, R.J.; Ruiter, J.P.; Gregersen, N. Toxic response caused by a misfolding variant of the mitochondrial protein short-chain acyl-CoA dehydrogenase (2011), J. Inherit. Metab. Dis., 34, 465-475.
[Chowdhury 2014] Chowdhury, N.P.; Mowafy, A.M.; Demmer, J.K.; Upadhyay, V.; Koelzer, S.; Jayamani, E.; Kahnt, J.; Hornung, M.; Demmer, U.; Ermler, U.; Buckel, W. Studies on the mechanism of electron bifurcation catalyzed by electron transferring flavoprotein (Etf) and butyryl-CoA dehydrogenase (Bcd) of Acidaminococcus fermentans (2014), J. Biol. Chem., 289, 5145-5157 .